Cell type: Xylem and phloem, tissue not stated
Species: Oryza sativa
Database: GreenCells
Tissue: tissue not stated

Published markers (1):
- LOC_Os03g48180: NPF2.4; https://doi.org/10.1016/j.jgg.2021.06.029
